MNXR207160: reaction in the MetaNetX namespace

Reaction: CO2 + acyl carrier protein + 3-Oxostearoyl-ACP = Malonyl-[acyl-carrier protein] + Palmitoyl-ACP (n-C16:0ACP)
Not balanced or not checked.
Compounds:
- CO2 (MNXM13; chebi:16526), CO2, charge 0, SMILES O=C=O
- acyl carrier protein (MNXM1563620; vmhM:ACP), H4S*, charge 0, SMILES [H]S[*]([H])([H])[H]
- 3-Oxostearoyl-ACP (MNXM1563690; vmhM:HC02097), C18H33O2S*, charge 0, SMILES [*]SC(=O)CC(=O)CCCCCCCCCCCCCCC
- Malonyl-[acyl-carrier protein] (MNXM1564024; vmhM:malACP), C3H3O3S*, charge 0, SMILES [*]SC(=O)CC(=O)O
- Palmitoyl-ACP (n-C16:0ACP) (MNXM1564055; vmhM:palmACP), C16H31OS*, charge 0, SMILES [*]SC(=O)CCCCCCCCCCCCCCC

The same reaction in each source database:
- VMH r1313: h + Palmitoyl-ACP (n-C16:0ACP) + Malonyl-[acyl-carrier protein] => Carbon dioxide + acyl carrier protein + 3-Oxostearoyl-ACP
